deoxyelephantopin
Homo sapiens, Comparative Toxicogenomics Database, MeSH C528427

Deoxyelephantopin results in decreased activity of protein:
- CYP3A4 (PMID 23876819)

Deoxyelephantopin results in increased expression of mRNA:
- CYP3A4 (PMID 23876819)

Interactions in context:
- deoxyelephantopin inhibits the reaction [CYP3A4 protein results in increased hydroxylation of Midazolam] (PMID 23876819)
- deoxyelephantopin inhibits the reaction [CYP3A4 protein results in increased hydroxylation of Testosterone] (PMID 23876819)
- deoxyelephantopin inhibits the reaction [CYP3A4 protein results in increased metabolism of Felodipine] (PMID 23876819)
- deoxyelephantopin results in increased expression of and results in increased activity of CYP3A4 protein (PMID 23876819)
